Pathway figure: Searching for additional endocrine functions of the skeleton: genetic approaches and implications for therapeutics
Paper: Searching for additional endocrine functions of the skeleton: genetic approaches and implications for therapeutics. Jianwen Wei, et al. Expert Rev Endocrinol Metab. 2015;10(4):413-424. PMC5004930, Figure 3
Candidate Homo sapiens genes, from OCR of the figure and alias matching: MTOR, SLC2A1, RPTOR, PRKAA2, RUNX2, PRKAG1, SMURF1, PRKAG2, PRKAB1, PRKAB2, PRKAG3, PRKAA1

Caption: Schematic representation of Glut1, Runx2 and osteocalcin pathway by which bone formation, osteoblast differentiation and glucose metabolism are coordinated. Glucose is transported in osteoblasts through Glut1. Glucose uptake in osteoblasts inhibits AMPK activity and therefore on the one hand, favors mTORC1 pathway to promote protein synthesis and bone formation, on the other hand, suppresses Smurf1 activity to favor accumulation of Runx2. Runx2 promotes osteoblast differentiation and up-regulates the expression of Osteocalcin to favor glucose metabolism.
